A lipid-related gene of Rattus norvegicus (LIPID MAPS Proteome Database).

This is Pkp2, plakophilin 2 (Rattus norvegicus).